TOS1 (SGD:S000000366)
Organism: Saccharomyces cerevisiae S288C
Type: Gene Ontology causal activity model

Annotated activities:
- TOS1 has no recorded biological process [GO_REF:0000015]
- TOS1 has no recorded molecular function [GO_REF:0000015]
Other statements:
- TOS1 (located in cell periphery) [PMID 26928762]
- TOS1 (located in fungal-type cell wall) [PMID 11935221]
- TOS1 (located in fungal-type vacuole) [PMID 14562095]